# S15 regulon

Organism: Shewanella sediminis HAW-EB3
Source: RegPrecise 3
Regulator type: RNA regulatory element
Size: 1 genes in 1 operons
Method: comparative genomics reconstruction; positions are relative to the first gene's start codon

Regulated operons:
- rpsO. Element: TCACTTTAGCTGAGT... at -60 (score 94.1). Genes: rpsO (Ssed_3386): SSU ribosomal protein S15p (S13e).

Biological process: Ribosome biogenesis
Regulator family: RF00114
Regulog: S15 - Shewanellaceae
